DUSP3 (Homo sapiens): relations recorded in PhosphoSitePlus

DUSP3 has its phosphorylation controlled by SYK [PMID 12447358, 20068231, 24719451]; ZAP70 [PMID 12447358, 20068231, 24719451].